Type: synthetic organic

Targets:
- GABAA receptor α1 subunit [GABRA1] (allosteric modulator, mixed, non-selective; human; agonist and antagonist)
- GABAA receptor α2 subunit [GABRA2] (allosteric modulator, mixed, non-selective; human; agonist and antagonist)
- GABAA receptor α3 subunit [GABRA3] (allosteric modulator, mixed, non-selective; human; agonist and antagonist)
- GABAA receptor α4 subunit [GABRA4] (allosteric modulator, mixed, non-selective; human; agonist and antagonist)
- GABAA receptor α5 subunit [GABRA5] (allosteric modulator, mixed, non-selective; human; agonist and antagonist)
- GABAA receptor α6 subunit [GABRA6] (allosteric modulator, mixed, non-selective; human; agonist and antagonist)

Ligand: [3H]CGS8216